EC 1.21.98.2: dichlorochromopyrrolate synthase

Reaction catalysed:
- 2 3-(7-chloroindol-3-yl)-2-iminopropanoate + H2O2 = dichlorochromopyrrolate + NH4(+) + 2 H2O + H(+)
Comments:
- This enzyme catalyzes a step in the biosynthesis of rebeccamycin, an indolocarbazole alkaloid produced by the bacterium Lechevalieria aerocolonigenes.
- The enzyme is a dimeric heme-protein oxidase that catalyzes the oxidative dimerization of two L-tryptophan-derived molecules to form dichlorochromopyrrolic acid, the precursor for the fused six-ring indolocarbazole scaffold of rebeccamycin.
- In vivo the enzyme uses hydrogen peroxide, formed by the enzyme upstream in the biosynthetic pathway (EC 1.4.3.23) as the electron acceptor.
- However, the enzyme is also able to catalyze the reaction using molecular oxygen.
- Formerly EC 1.21.3.9 and EC 4.3.1.26.
Class: Oxidoreductases (EC 1.-.-.-) > Catalyzing the reaction X-H + Y-H = 'X-Y' (EC 1.21.-.-) > With other, known acceptors (EC 1.21.98.-)
Rhea reactions: 2 3-(7-chloroindol-3-yl)-2-iminopropanoate + H2O2 = dichlorochromopyrrolate + NH4(+) + 2 H2O + H(+) (RHEA:27393); 2 2-iminio-3-(indol-3-yl)propanoate + H2O2 = chromopyrrolate + NH4(+) + 2 H2O + H(+) (RHEA:50920)
Cofactors recorded on its proteins: heme (1)

Swiss-Prot proteins (1 in 1 organisms):
- Lentzea aerocolonigenes (Lechevalieria aerocolonigenes) (Saccharothrix aerocolonigenes): rebD (Q8KHV6)
